valine amidinotransferase
EC 2.1.4.4
Class: Transferases > Transferring one-carbon groups > Amidinotransferases
Systematic name: L-arginine:L-valine amidinotransferase
Also called: ktmE (gene name); st-amdT (gene name)

Reaction:
* L-arginine + L-valine = N-amidino-L-valine + L-ornithine

Reactions in KEGG:
* L-Arginine + L-Valine <=> N-Amidino-L-valine + L-Ornithine (R13429)

Substrates:
* L-arginine; L-valine

Products:
* N-amidino-L-valine; L-ornithine

Comment:
* The enzyme, characterized from the bacterium Salinispora tropica, participates in the biosynthesis of ketomemicins. In vitro the enzyme could use multiple other amino acids, including L-cysteine, L-isoleucine, L-leucine, L-methionine, L-tyrosine, L-phenylalanine and L-tryptophan instead of L-valine.

Orthologs:
* valine/arginine amidinotransferase (amdT, K27988)

History:
* EC 2.1.4.4 created 2024

References:
* Ogasawara Y et al. Characterization of three amidinotransferases involved in the biosynthesis of ketomemicins. Bioorg Med Chem Lett 26:3662-4 (2016) PMID:27289319
